Relations of Homo sapiens IGLV5-45 in Comparative Toxicogenomics Database, through Pathway Commons

IGLV5-45 is affected by perfluorooctanoic acid [PMID 36326898].